Glutathione-regulated potassium-efflux system protein kefB (kefB, PA1207); also called K(+)/H(+) antiporter, NEM-activable K(+)/H(+) antiporter

Organism: Pseudomonas aeruginosa PAO1
Location: Cell inner membrane; Multi-pass membrane protein
General function: Involved in solute:hydrogen antiporter activity
Specific function: Transport system that facilitates potassium-efflux, possibly by potassium-proton antiport

Metabolites:
Hydrogen ion; Potassium

Gene Ontology:
Component: cell part; integral to membrane; intrinsic to membrane; membrane; membrane part; plasma membrane
Function: binding; catalytic activity; cation transmembrane transporter activity; glutathione-regulated potassium exporter activity; inorganic cation transmembrane transporter activity; ion transmembrane transporter activity; monovalent inorganic cation transmembrane transporter activity; potassium ion transmembrane transporter activity; solute:cation antiporter activity; solute:hydrogen antiporter activity; substrate-specific transmembrane transporter activity; transmembrane transporter activity; transporter activity
Process: cation transport; establishment of localization; ion transport; metabolic process; monovalent inorganic cation transport; potassium ion transport; transmembrane transport; transport